Pathway: IMP biosynthesis via de novo pathway
Organism: Alteromonas mediterranea (strain DSM 17117 / CIP 110805 / LMG 28347 / Deep ecotype)

Class: Purine metabolism

Sub-pathway: 5-amino-1-(5-phospho-D-ribosyl)imidazole from N(2)-formyl-N(1)-(5-phospho-D-ribosyl)glycinamide
Step 2 of 2: Phosphoribosylformylglycinamidine cyclo-ligase, gene purM (MADE_1010880), UniProt B4RZX7, EC 6.3.3.1
  2-formamido-N(1)-(5-O-phospho-beta-D-ribosyl)acetamidine + ATP = 5-amino-1-(5-phospho-beta-D-ribosyl)imidazole + ADP + phosphate + H(+) [RHEA:23032]
  Location: Cytoplasm
  Evidence for the pathway: by sequence model

Sub-pathway: 5-amino-1-(5-phospho-D-ribosyl)imidazole-4-carboxamide from 5-amino-1-(5-phospho-D-ribosyl)imidazole-4-carboxylate
Step 1 of 2: Phosphoribosylaminoimidazole-succinocarboxamide synthase, gene purC (MADE_1010810), UniProt B4RZW3, EC 6.3.2.6
  5-amino-1-(5-phospho-D-ribosyl)imidazole-4-carboxylate + L-aspartate + ATP = (2S)-2-[5-amino-1-(5-phospho-beta-D-ribosyl)imidazole-4-carboxamido]succinate + ADP + phosphate + 2 H(+) [RHEA:22628]
  Evidence for the pathway: by sequence model

Sub-pathway: 5-formamido-1-(5-phospho-D-ribosyl)imidazole-4-carboxamide from 5-amino-1-(5-phospho-D-ribosyl)imidazole-4-carboxamide (10-formyl THF route)
Step 1 of 1: Bifunctional purine biosynthesis protein PurH, gene purH (MADE_1019740), UniProt B4S133, EC 2.1.2.3, 3.5.4.10
  (6R)-10-formyltetrahydrofolate + 5-amino-1-(5-phospho-beta-D-ribosyl)imidazole-4-carboxamide = 5-formamido-1-(5-phospho-D-ribosyl)imidazole-4-carboxamide + (6S)-5,6,7,8-tetrahydrofolate [RHEA:22192]
  IMP + H2O = 5-formamido-1-(5-phospho-D-ribosyl)imidazole-4-carboxamide [RHEA:18445]
  Evidence for the pathway: by sequence model

Sub-pathway: IMP from 5-formamido-1-(5-phospho-D-ribosyl)imidazole-4-carboxamide
Step 1 of 1: Bifunctional purine biosynthesis protein PurH, gene purH (MADE_1019740), UniProt B4S133, EC 2.1.2.3, 3.5.4.10
  (6R)-10-formyltetrahydrofolate + 5-amino-1-(5-phospho-beta-D-ribosyl)imidazole-4-carboxamide = 5-formamido-1-(5-phospho-D-ribosyl)imidazole-4-carboxamide + (6S)-5,6,7,8-tetrahydrofolate [RHEA:22192]
  IMP + H2O = 5-formamido-1-(5-phospho-D-ribosyl)imidazole-4-carboxamide [RHEA:18445]
  Evidence for the pathway: by sequence model
